SoxR regulon
Photobacterium profundum SS9, RegPrecise 3

Biological process: Superoxide stress response
Effector: Paraquat
Regulator family: MerR
Regulator locus tag: PBPRB1505
Regulog: SoxR - Vibrionales
Regulator type: Transcription factor
Regulation mode: activator (repressor)
Size: 2 genes in 2 operons
Method: comparative genomics reconstruction; positions are relative to the first gene's start codon

Regulated operons:
Operon soxR
  Site: GCCTCAGGTTAACTTGAGGT at -46 (score 6.2)
  soxR (PBPRB1505): Redox-sensitive transcriptional activator, MerR family
Operon PF07690
  Site: ACCTCAAGTTAACCTGAGGC at -62 (score 6.2)
  PF07690 (PBPRB1506): Permease of the major facilitator superfamily
